Maturity onset diabetes of the young (MODY)
KEGG disease H00410
Category: Endocrine and metabolic disease

Maturity-onset diabetes of the young (MODY) is a genetically and clinically heterogeneous subtype of familial diabetes mellitus characterized by autosomal dominant inheritance, early onset before 25 years of age and primary insulin secretion defects. Mutations in six genes, encoding the glucose sensor enzyme glucokinase and five transcription factors that participate in a regulatory network essential for adult beta cell function, cause most of the MODY cases.

Genes
- (MODY1) HNF4A (hepatocyte nuclear factor 4 alpha)
- (MODY2) GCK (glucokinase)
- (MODY3) HNF1A (HNF1 homeobox A)
- (MODY4) PDX1 (pancreatic and duodenal homeobox 1)
- (MODY5) HNF1B (HNF1 homeobox B)
- (MODY6) NEUROD1 (neuronal differentiation 1)
- (MODY7) KLF11 (KLF transcription factor 11)
- (MODY8) CEL (carboxyl ester lipase)
- (MODY9) PAX4 (paired box 4)
- (MODY10) INS (insulin)
- (MODY11) BLK (BLK proto-oncogene, Src family tyrosine kinase)
- (MODY12) ABCC8 (ATP binding cassette subfamily C member 8)
- (MODY13) KCNJ11 (potassium inwardly rectifying channel subfamily J member 11)
- (MODY14) APPL1 (adaptor protein, phosphotyrosine interacting with PH domain and leucine zipper 1)

Pathways
- Insulin secretion (hsa04911)

Networks
- Hormone/cytokine signaling (nt06325)

Disease pathway maps
- Maturity onset diabetes of the young (hsa04950)

Classification
- Human diseases in ICD-11 classification > 05 Endocrine, nutritional or metabolic diseases > Endocrine diseases > Diabetes mellitus > 5A13  Diabetes mellitus, other specified type
- Pathway-based classification of diseases > Endocrine system > nt06325  Hormone/cytokine signaling

Cross-references
- ICD-11: 5A13.0
- MeSH: C565101 C564219 C563933 C563451 C535520 C565231 C566466 C565225 C567393
- OMIM: 606391 125850 125851 600496 606392 137920 606394 610508 609812 612225 613370 613375 621196 616329 616511

References
- Vaxillaire M and Froguel P. Monogenic diabetes in the young, pharmacogenetics and relevance to multifactorial forms of type 2 diabetes. Endocr Rev 29:254-64 (2008) doi:10.1210/er.2007-0024
- Velho G and Robert JJ. Maturity-onset diabetes of the young (MODY): genetic and clinical characteristics. Horm Res 57 Suppl 1:29-33 (2002) doi:10.1159/000053309
- Yamagata K et al. Mutations in the hepatocyte nuclear factor-4alpha gene in maturity-onset diabetes of the young (MODY1) Nature 384:458-60 (1996) PMID:8945471 [MODY1]
- Vionnet N et al. Nonsense mutation in the glucokinase gene causes early-onset non-insulin-dependent diabetes mellitus. Nature 356:721-2 (1992) PMID:1570017 [MODY2]
- Yamagata K et al. Mutations in the hepatocyte nuclear factor-1alpha gene in maturity-onset diabetes of the young (MODY3) Nature 384:455-8 (1996) PMID:8945470 [MODY3]
- Stoffers DA et al. Early-onset type-II diabetes mellitus (MODY4) linked to IPF1. Nat Genet 17:138-9 (1997) PMID:9326926 [MODY4]
- Horikawa Y et al. Mutation in hepatocyte nuclear factor-1 beta gene (TCF2) associated with MODY. Nat Genet 17:384-5 (1997) PMID:9398836 [MODY5]
- Malecki MT et al. Mutations in NEUROD1 are associated with the development of type 2 diabetes mellitus. Nat Genet 23:323-8 (1999) PMID:10545951 [MODY6]
- Neve B et al. Role of transcription factor KLF11 and its diabetes-associated gene variants in pancreatic beta cell function. Proc Natl Acad Sci U S A 102:4807-12 (2005) PMID:15774581 [MODY7]
- Raeder H et al. Mutations in the CEL VNTR cause a syndrome of diabetes and pancreatic exocrine dysfunction. Nat Genet 38:54-62 (2006) PMID:16369531 [MODY8]
- Plengvidhya N et al. PAX4 mutations in Thais with maturity onset diabetes of the young. J Clin Endocrinol Metab 92:2821-6 (2007) PMID:17426099 [MODY9]
- Boesgaard TW et al. Further evidence that mutations in INS can be a rare cause of Maturity-Onset Diabetes of the Young (MODY). BMC Med Genet 11:42 (2010) PMID:20226046 [MODY10]
- Borowiec M et al. Mutations at the BLK locus linked to maturity onset diabetes of the young and beta-cell dysfunction. Proc Natl Acad Sci U S A 106:14460-5 (2009) PMID:19667185 [MODY11]
- Bowman P et al. Heterozygous ABCC8 mutations are a cause of MODY. Diabetologia 55:123-7 (2012) PMID:21989597 [MODY12]
- Bonnefond A et al. Whole-exome sequencing and high throughput genotyping identified KCNJ11 as the thirteenth MODY gene. PLoS One 7:e37423 (2012) PMID:22701567 [MODY13]
- Prudente S et al. Loss-of-Function Mutations in APPL1 in Familial Diabetes Mellitus. Am J Hum Genet 97:177-85 (2015) PMID:26073777 [MODY14]
